NFE2/Nrf2 repression leads to Increase, Oxidative Stress
Key event relationship 3276, AOP-Wiki
Upstream event: NFE2/Nrf2 repression
Downstream event: Increase, Oxidative Stress

Part of:
- Nrf2 inhibition leading to vascular disrupting effects via inflammation pathway (AOP 507)
- Nrf2 inhibition leading to vascular disrupting effects through activating apoptosis signal pathway and mitochondrial dysfunction (AOP 509)